ModelSEED biochemistry: EC 3.1.11

14 reactions.

RXN0-4961.c (rxn26086): DNA-N <=> Nucleoside-Monophosphates. EC 3.1.11.-; MetaCyc RXN0-4961; not balanced as written (MI:C:-5/H:-7/O:-8/P:-2/R:-2|CI:1)
RXN0-5039.c (rxn26089): Double-Stranded-DNAs <=> 5-Phosphomononucleotides + Single-Stranded-DNAs. EC 3.1.11.-; MetaCyc RXN0-5039; not balanced as written (MI:C:-10/H:-15/O:-10/P:-2/R:-3)
unnamed reaction (rxn46391): H2O + DNA-N <=> Nucleoside-Monophosphates. EC 3.1.11.-; MetaCyc RXN0-4961; not balanced as written (MI:C:-5/H:-9/O:-9/P:-2/R:-2|CI:1)
unnamed reaction (rxn40586): H2O <=> Deoxy-Ribonucleoside-Monophosphates. EC 3.1.11.1, 3.1.11.2; not balanced as written (MI:C:5/H:6/O:5/P:1/R:1|CI:-2)
phage lambda-induced exonuclease (rxn17792): (nothing) <=> Nucleoside-Monophosphates. EC 3.1.11.2, 3.1.11.3; also called E. coli exonuclease IV; Escherichia coli exonuclease IV; exodeoxyribonuclease (lambda-induced); exodeoxyribonuclease IV; not balanced as written (MI:C:5/H:7/O:6/P:1/R:2|CI:-2)
3.1.11.2-RXN.n (rxn37967): (nothing) <=> Nucleoside-Monophosphates. EC 3.1.11.2, 3.1.11.3; also called E. coli exonuclease IV; Escherichia coli exonuclease IV; exodeoxyribonuclease (lambda-induced); exodeoxyribonuclease IV; not balanced as written (MI:C:5/H:7/O:6/P:1/R:2|CI:-2); obsolete duplicate of rxn17792
phosphodiesterase I (rxn17791): H2O <=> Nucleoside-Monophosphates. EC 3.1.11.3, 3.1.4.1; also called 5'; 5'-NPDase; 5'-PDE; 5'-PDase; not balanced as written (MI:C:5/H:5/O:5/P:1/R:2|CI:-2)
phage SP3 DNase (rxn17793): Single-Stranded-DNAs <=> Dinucleotide-Nucleic-Acid + Trinucleotides. EC 3.1.11.4; MetaCyc 3.1.11.4-RXN; also called DNA 5'-dinucleotidohydrolase; bacteriophage SP3 deoxyribonuclease; deoxyribonucleate 5'-dinucleotidase; deoxyribonucleic 5'-dinucleotidohydrolase; not balanced as written (CPDFORMERROR)
gene recBC endoenzyme (rxn26019): Double-Stranded-DNAs <=> 5-phosphooligonucleotides. EC 3.1.11.5; MetaCyc RXN0-2605; also called E. coli exonuclease V; Escherichia coli exonuclease V; RecBC deoxyribonuclease; exodeoxyribonuclease V; not balanced as written (MI:C:-15/H:-21/O:-19/P:-4/R:-6|CI:3)
unnamed reaction (rxn41343): H2O + Double-Stranded-DNAs <=> 2 5-phosphooligonucleotides. EC 3.1.11.5, 3.1.21.1; MetaCyc 3.1.21.1-RXN, RXN0-2605, RXN0-7100; not balanced as written (MI:H:-2/O:-1/R:-2|CI:-2)
exodeoxyribonuclease VII (rxn17794): Single-Stranded-DNAs <=> SS-Oligodeoxyribonucleotides. EC 3.1.11.6; MetaCyc 3.1.11.6-RXN; also called E. coli exonuclease VII; Escherichia coli exonuclease VII; endodeoxyribonuclease VII; exonuclease VII; not balanced as written (MI:O:-3/P:-1|CI:1)
unnamed reaction (rxn46899): H2O + Single-Stranded-DNAs <=> Ribonucleoside-Monophosphates + SS-Oligodeoxyribonucleotides. EC 3.1.11.6; MetaCyc 3.1.11.6-RXN; not balanced as written (MI:C:5/H:6/O:3/R:1|CI:-1)
unnamed reaction (rxn42923): H2O + A-5-prime-PP-5-prime-RNA-DNA <=> AMP + 2 H+ + 5-Prime-Phosphate-Terminated-RNA-DNAs. EC 3.1.11.7; MetaCyc RXN-17914
unnamed reaction (rxn40817): H2O + G-5-prime-PP-5-prime-DNA <=> 2 H+ + GMP + 5-Phospho-terminated-DNAs. EC 3.1.11.8; MetaCyc RXN-17915